Target-pathway network
Icariside II attenuates renal fibrosis through mTOR signaling modulation: an integrated approach combining network pharmacology, molecular dynamics, and in vitro validation. Pan Ding, et al. Transl Androl Urol. 2025 Oct 28;14(10). PMC12603846, F5

Target-pathway network. The hexagon, ellipse and rectangle nodes represent the drug, the common 10 targets, and the pathway, respectively. ICA-II, icariside II

Possible Homo sapiens genes, matched automatically to the figure's text: BCL2, CTNNB1, EGFR, HSP90AA1, CASP3, HSP90AB1, TP53, ESR1, MTOR, AKT1
